SFTPB: pathway-derived functional interactions
Reactome functional interaction network. Organism: Homo sapiens.

SFTPB is acted on by [activation] ADORA2A, ADORA2B, ADRA2A, ADRA2C, P2RY2.
SFTPB is acted on by [catalysis] CTSH, NAPSA, PGA3, PGA4, PGA5.
SFTPB is acted on by [expression control] NFIC, RARA, RARB, RARG.
SFTPB is functionally linked, without direction, to [same complex, shared input] CSF2RA, CSF2RB, SFTA3, SFTPA1, SFTPA2, SFTPC, SFTPD.
SFTPB is inhibited by (-) [inhibition] ADGRF5.